Candidate Homo sapiens genes, from OCR of the figure and alias matching: RHOA, RASGRP1, RHOH, ITGAL, GAN, VASP, RAD1, ITGA4, OCA2, PXN, CRK
Candidate Mus musculus genes, from OCR of the figure and alias matching: Rhoa, Rasgrp1, Rhoh, Itgal, Gan, Vasp, Rad1, Itga4, Oca2, Pxn, Crk, Ctnnd1

Caption: Red represents overexpression and green underexpression.
Paper: Molecular Interaction of a Kinase Inhibitor Midostaurin with Anticancer Drug Targets, S100A8 and EGFR: Transcriptional Profiling and Molecular Docking Study for Kidney Cancer Therapeutics. Zeenat Mirza, et al. PLoS One. 2015;10(3):e0119765. PMC4366044, F4
Pathway figure: Molecular Interaction of a Kinase Inhibitor Midostaurin with Anticancer Drug Targets, S100A8 and EGFR: Transcriptional Profiling and Molecular Docking Study for Kidney Cancer Therapeutics
